SPHK1, sphingosine kinase 1 (Homo sapiens)

Lipid-related gene in the LIPID MAPS Proteome Database (LMP001587). Gene ID 8877. UniProt Q9NYA1, Q53ZR5.

Synonyms: SPHK
Map Location: 17q25.2
Summary: The protein encoded by this gene catalyzes the phosphorylation of sphingosine to form sphingosine-1-phosphate (S1P), a lipid mediator with both intra- and extracellular functions. Intracellularly, S1P regulates proliferation and survival, and extracellularly, it is a ligand for cell surface G protein-coupled receptors. This protein, and its product S1P, play a key role in TNF-alpha signaling and the NF-kappa-B activation pathway important in inflammatory, antiapoptotic, and immune processes. Alternatively spliced transcript variants encoding different isoforms have been found for this gene. [provided by RefSeq, Sep 2011]
KEGG pathways: Fc gamma R-mediated phagocytosis; Tuberculosis
GO function: NAD+ kinase activity (IEA); diacylglycerol kinase activity (IEA)
GO process: blood vessel development (IEA); brain development (IEA); cellular response to growth factor stimulus (IEA); cellular response to hydrogen peroxide (IEA); cellular response to starvation (IEA); cyclooxygenase pathway (IEA); female pregnancy (IEA); inflammatory response (IEA); negative regulation of apoptotic process (IEA); positive regulation of cell migration (IEA); positive regulation of cell proliferation (IEA); positive regulation of neuron projection development (IEA); positive regulation of neurotransmitter secretion (IEA); positive regulation of protein phosphorylation (IEA); protein kinase C-activating G-protein coupled receptor signaling pathway (IEA); regulation of interleukin-1 beta production (IEA); response to ATP (IEA); response to amine (IEA); response to interleukin-1 (IEA); response to magnesium ion (IEA); response to progesterone (IEA)
GO component: axon (IEA); cytoplasm (IDA); cytosol (IEA); plasma membrane (IDA); synaptic vesicle (IEA)
Domains: ATP-NAD kinase-like domain; Diacylglycerol kinase, catalytic domain